MNXR197221: RXN0-6975.c

Reaction: L-alanine + L-aspartate = L-alanyl-L-aspartate + H2O
Mass and charge balanced.
EC numbers: 3.4.13.18 (cytosol non-specific dipeptidase)

The same reaction in each source database:
- MetaCyc RXN0-6975: L-alanyl-L-aspartate + H2O => L-alanine + L-aspartate
- Rhea 37267: L-alanyl-L-aspartate + H2O = L-aspartate + L-alanine
- ModelSEED rxn12633 (RXN0-6975.c; ala-L-asp-L aminopeptidase; aminopeptidase; methionyl aminopeptidase): H2O + ala-L-asp-L = L-Alanine + L-Aspartate
